Rpl19: innate immunity interactions
Curated in InnateDB. Organism: Mus musculus.

Eed interacts with Rpl19 (physical association). coimmunoprecipitation, stem cell, embryo, PMID 24457600; affinity chromatography technology, PMID 24457600